Aberrant Expression of miR-1301 in Human Cancer
Aberrant Expression of miR-1301 in Human Cancer. Chenming Zhong, et al. Front Oncol. 2021;11:789626. PMC8767067, F4

The miR-1301 related signaling pathways. miR-1301 is involved with the Wnt/β-catenin signaling pathway, p53 signaling pathway, mTOR signaling pathway, Ras signaling pathway, NF-κB signaling pathway, and PI3K/AKT signaling pathway.

Candidate Homo sapiens genes, from OCR of the figure and alias matching: RHEB, CDK2, MYLK, BICDL3P, STAT3, EIF5, CDH1, CDH2, ATG5, GSK3B, NNT-AS1, BCL9, AXIN2, NANOG, SOX2, CD44, VEGFA, CTNNB1, MMP2, KLF4, SFRP1, PODXL, RUNX1, EZH2, UBE4B, BAX, PCNA
